Reaction: D-Glyceraldehyde 3-phosphate + D-Sedoheptulose 7-phosphate <-> D-Erythrose 4-phosphate + D-Fructose 6-phosphate (SABIO-RK)